Reaction: H+ + NADPH + 3-Glutathionyl-4-hydroxynonanal <-> NADP+ + 3-Glutathionyl-1,4-dihydroxynonane (SABIO-RK)

Homo sapiens: aldehyde reductase (EC 1.1.1.21), AKR1B1 (P15121). Source: Aldose Reductase Differential Inhibitors in Green Tea (PMID 32640594).
  NADPH + H+ + 3-Glutathionyl-4-hydroxynonanal => 3-Glutathionyl-1,4-dihydroxynonane + NADP+; inhibited by Gallate; concentration(Enzyme) 1.9e-07 katal l^-1, concentration(3-Glutathionyl-4-hydroxynonanal) 7e-05 M, IC50(Gallic acid) 0.0025 M, concentration(NADPH) 0.00018 M
  3-Glutathionyl-4-hydroxynonanal + H+ + NADPH => 3-Glutathionyl-1,4-dihydroxynonane + NADP+; inhibited by Epigallocatechin 3-gallate; concentration(Enzyme) 1.9e-07 katal l^-1, concentration(3-Glutathionyl-4-hydroxynonanal) 7e-05 M, concentration(NADPH) 0.00018 M, IC50(Epigallocatechin 3-gallate) 0.000199 M
  3-Glutathionyl-4-hydroxynonanal + H+ + NADPH => 3-Glutathionyl-1,4-dihydroxynonane + NADP+; inhibited by Epigallocatechin 3-gallate; rate law Noncompetitive inhibition; recombinant; 37 °C; Ki(Epigallocatechin 3-gallate) 0.000196 ± 1.7e-05 M, concentration(NADPH) 0.00018 M, concentration(3-Glutathionyl-4-hydroxynonanal) 7.5e-05 to 0.0004 M, concentration(unknown compound) 1.9e-07 katal l^-1, concentration(Epigallocatechin 3-gallate) 9e-05 to 0.00044 M, Ki(Epigallocatechin 3-gallate) 0.000144 ± 2.2e-05 M
  3-Glutathionyl-4-hydroxynonanal + H+ + NADPH => 3-Glutathionyl-1,4-dihydroxynonane + NADP+; inhibited by Gallate; rate law Uncompetitive inhibition; recombinant; 37 °C; concentration(unknown compound) 1.333e-10 katal, concentration(NADPH) 0.00018 M, Ki(Gallate) 0.000793 ± 0.000102 M, concentration(3-Glutathionyl-4-hydroxynonanal) 7.5e-05 to 0.0002 M, concentration(Gallate) 0.00022 to 0.001 M
  NADPH + 3-Glutathionyl-4-hydroxynonanal + H+ => 3-Glutathionyl-1,4-dihydroxynonane + NADP+; inhibited by (-)-Epigallocatechin; rate law Competitive inhibition; recombinant; 37 °C; concentration((-)-Epigallocatechin) 9e-05 to 0.00044 M, Ki((-)-Epigallocatechin) 0.000553 ± 8.7e-05 M, concentration(unknown compound) 1.9e-07 katal l^-1, concentration(3-Glutathionyl-4-hydroxynonanal) 7.5e-05 to 0.0002 M, concentration(NADPH) 0.00018 M